Organism: Homo sapiens

Regulation collected from pathway and interaction resources:
- Signalling regulators without a cited paper, each activates [this gene product]: CLK2, PRKAA2, RPS6KA4 [Wang]
- TWIST1 (Twist-related protein 1) induces transcription of [this gene product] [GEREDB, NTNU.Curated; PMID 18353304, 20804746]
- GATA5 (Transcription factor GATA-5) induces transcription of [this gene product] [GOA; PMID 21633169]
- SOX9 (Transcription factor SOX-9) induces transcription of [this gene product] [Pavlidis2021; PMID 26525672]
- TP63 (Tumor protein 63) induces transcription of [this gene product] [HTRI, HTRIdb, DoRothEA confidence D; PMID 17521434]

Intercellular roles and location: intracellular

Target: TBX20
Identifier: Q9UMR3
Protein name: T-box transcription factor TBX20